retinitis pigmentosa 9 protein
KEGG ortholog K19604
Symbol: RP9, PAP-1

[Pathways]
* Spliceosome (map03040)

[Genes in model organisms]
* Homo sapiens (human): RP9
* Mus musculus (house mouse): Rp9
* Rattus norvegicus (rat): Rp9
